Thiazolidinediones
Rattus norvegicus, Comparative Toxicogenomics Database, MeSH D045162

Interactions in context:
- Thiazolidinediones binds to and results in increased activity of PPARG protein (PMID 19248225)
- [Thiazolidinediones binds to and results in increased activity of PPARG protein] which results in decreased abundance of Triglycerides (PMID 19248225)
- THRA protein alternative form affects the reaction [Triiodothyronine promotes the reaction [Thiazolidinediones results in increased expression of UCP2]] (PMID 12588052)
- THRB protein alternative form affects the reaction [Triiodothyronine promotes the reaction [Thiazolidinediones results in increased expression of UCP2]] (PMID 12588052)
